Reaction: H2O + 1-Pyrroline-4-hydroxy-2-carboxylate <-> NH3 + 2,5-Dioxopentanoate (SABIO-RK)